Pathway figure: Structural organization and products of the EGFL7 gene
Paper: Targetome Analysis Revealed Involvement of MiR-126 in Neurotrophin Signaling Pathway: A Possible Role in Prevention of Glioma Development. Maedeh Rouigari, et al. Cell J. 2018 Summer;20(2):150-156. PMC5893285, F1

Caption: Structural organization and products of the EGFL7 gene. The EGFL7 gene contain 10 exons, but only exons 3-9 encode for the EGFL7 protein, which exhibits a modular structure with an N-terminal signal secretion peptide (SS) followed by an Emilin-like domain (EMI), two epidermal growth factor-like domains (EGF), and a coiled-coil (CC) region. A premiRNA structure is placed in intron 7 of the EGFL7 gene from which miR126 and miR-126* originate ().
